MNXR95945: Arginase

Reaction: urea + L-ornithine = L-arginine + H2O
Mass and charge balanced.
Compounds:
- urea (MNXM117; chebi:16199), CH4N2O, charge 0, SMILES [H]N([H])C(=O)N([H])[H]
- L-ornithine (MNXM741175; chebi:46911), C5H13N2O2, charge 1, SMILES [NH3+]CCC[C@H]([NH3+])C(=O)[O-]
- L-arginine (MNXM739527; chebi:32682), C6H15N4O2, charge 1, SMILES NC(=[NH2+])NCCC[C@H]([NH3+])C(=O)[O-]
- H2O (WATER; mnx:WATER), H2O, charge 0, SMILES [H]O[H]
EC numbers: 3.5.3.1 (arginase); 3.5.3.7 (guanidinobutyrase)

The same reaction in each source database:
- BiGG ARGN (Arginase): Ornithine + Urea CH4N2O = L-Arginine + H2O H2O
- BiGG ARGN_1 (Arginase): Urea CH4N2O + L Ornithine C5H13N2O2 = L-Arginine + H2O H2O
- BiGG ARGNg (Arginase): L Ornithine C5H13N2O2 + Urea CH4N2O = H2O H2O + L-Arginine
- BiGG ARGNm (Arginase (m)): Ornithine + Urea CH4N2O = L-Arginine + H2O H2O
- KEGG R00551 (L-arginine amidinohydrolase): L-Arginine + H2O <=> L-Ornithine + Urea
- MetaCyc ARGINASE-RXN: H2O + L-arginine <=> urea + L-ornithine
- Rhea 20569: L-arginine + H2O = urea + L-ornithine
- SABIO-RK 574: H2O + L-Arginine = L-Ornithine + Urea
- ModelSEED rxn00394 (L-Arginine amidinohydrolase; ARGN; Arginase; L-arginase; L-arginine amidinohydrolase; R00551; arginine amidinase; arginine transamidinase; canavanase): H2O + L-Arginine = Ornithine + Urea
- ModelSEED rxn19181 (canavanase; ARGINASE-RXN.m; ARGN; Arginase; L-Arginine amidinohydrolase; L-arginase; L-arginine amidinohydrolase; arginine amidinase; arginine transamidinase): H2O + L-Arginine = Ornithine + Urea
- ModelSEED rxn30615 (ARGINASE-RXN; ARGN; Arginase; L-Arginine amidinohydrolase; L-arginase; L-arginine amidinohydrolase; arginine amidinase; arginine transamidinase; canavanase; reac_187): H2O + L-Arginine = Ornithine + Urea
- ModelSEED rxn31988 (Arginase; ARGN; L-Arginine amidinohydrolase; L-arginase; L-arginine amidinohydrolase; arginine amidinase; arginine transamidinase; canavanase; rxn181_p): H2O + L-Arginine = Ornithine + Urea
- VMH ARGN: Water + L-arginine => Ornithine + Urea
- VMH ARGNm: Water + L-arginine => Urea + Ornithine
